D-myo-inositol (1,4,5)-trisphosphate biosynthesis

Organisms with evidence: Saccharomyces cerevisiae, Homo sapiens, Arabidopsis thaliana
Source: MetaCyc

Reaction steps:
1. a CDP-diacylglycerol + myo-inositol => a 1-phosphatidyl-1D-myo-inositol + CMP + H+ (EC 2.7.8.11; 2.7.8.11-RXN)
   enzyme: CDP-diacylglycerol:myo-inositol phosphatidyltransferase, gene not recorded (protein AtPIS1); cofactors: Mn2+, Mg2+
   enzyme: phosphatidylinositol synthase [Saccharomyces cerevisiae], encoded by PIS1 (YPR113W)
   enzyme: phosphatidylinositol synthase [Homo sapiens], encoded by CDIPT (O14735); activated by Mg2+, Mn2+; inhibited by diphosphate, Zn2+, phosphate, Ca2+; located in endoplasmic reticulum membrane, Golgi membrane
   enzyme: CDP-diacylglycerol:myo-inositol phosphatidyltransferase [Arabidopsis thaliana], encoded by AtPIS1
2. a 1-phosphatidyl-1D-myo-inositol + ATP => a 1-phosphatidyl-1D-myo-inositol 4-phosphate + ADP + H+ (EC 2.7.1.67; 1-PHOSPHATIDYLINOSITOL-KINASE-RXN)
   enzyme: phosphatidylinositol 4-kinase [Homo sapiens], encoded by PI4K2A (Q9BTU6); inhibited by adenosine
   enzyme: phosphatidylinositol 4-kinase [Homo sapiens], encoded by PI4KB (Q9UBF8); inhibited by wortmanin
   enzyme: phosphatidylinositol 4-kinase [Homo sapiens], encoded by PI4K2B (Q8TCG2); located in endoplasmic reticulum membrane, plasma membrane (sensu Animalia), Golgi membrane, cytosol
   enzyme: phosphatidylinositol 4 kinase [Homo sapiens], encoded by PI4KA (P42356)
3. a 1-phosphatidyl-1D-myo-inositol 4-phosphate + ATP => a 1-phosphatidyl-1D-myo-inositol 4,5-bisphosphate + ADP + H+ (EC 2.7.1.68; 2.7.1.68-RXN)
   enzyme: phosphatidylinositol 4 phosphate 5 kinase [Homo sapiens], encoded by PIP5K1C (O60331); activated by a 2,3,4-saturated 1,2-diacyl-sn-glycerol 3-phosphate (allosteric)
   enzyme: phosphatidylinositol-4-phosphate 5-kinase [Homo sapiens], encoded by PIP5K1B (O14986); activated by a 2,3,4-saturated 1,2-diacyl-sn-glycerol 3-phosphate
   enzyme: phosphatidylinositol-4-phosphate 5-kinase [Homo sapiens], encoded by PIP5K1A (Q99755); activated by spermine, a 1,2-diacyl-sn-glycerol 3-phosphate, heparin
4. a 1-phosphatidyl-1D-myo-inositol 5-phosphate + ATP => a 1-phosphatidyl-1D-myo-inositol 4,5-bisphosphate + ADP + H+ (EC 2.7.1.149; 2.7.1.149-RXN)
   enzyme: phosphatidylinositol-5-phosphate 4-kinase [Homo sapiens], encoded by PIP4K2A (P48426); inhibited by heparin; located in membrane
5. a 1-phosphatidyl-1D-myo-inositol 4,5-bisphosphate + H2O => a 1,2-diacyl-sn-glycerol + D-myo-inositol (1,4,5)-trisphosphate + H+ (EC 3.1.4.11; 3.1.4.11-RXN)
   enzyme: 1-phosphatidylinositol-4,5-bisphosphate phosphodiesterase [Homo sapiens], encoded by PLCB1 (Q9NQ66); located in nuclear membrane, nuclear lumen, cytoplasm, nucleus
   enzyme: 1-phosphatidylinositol-4,5-bisphosphate phosphodiesterase [Homo sapiens], encoded by PLCE1 (Q9P212)
   enzyme: 1-phosphatidylinositol-4,5-bisphosphate phosphodiesterase [Homo sapiens], encoded by PLCB2 (Q00722), PLCG2 (P16885), PLCD1 (P51178); activated by Ca2+
   enzyme: phosphatidylinositol 4,5-bisphosphate lipase C, gene not recorded; activated by Mg2+, Ca2+; inhibited by Mn2+
   enzyme: phospholipase C [Arabidopsis thaliana], encoded by AtPLC1 (At5g58670), AtPLC2 (At3g08510); cofactors: Ca2+
   follows step 3

Genes (18): PIS1, CDIPT, AtPIS1, PI4K2A, PI4KB, PI4K2B, PI4KA, PIP5K1C, PIP5K1B, PIP5K1A, PIP4K2A, PLCB1, PLCE1, PLCB2, PLCG2, AtPLC1, PLCD1, AtPLC2

Identifier: PWY-6351
Synonyms: IP3 biosynthesis
Pathway class: Cyclitol Biosynthesis
Part of: superpathway of inositol phosphate compounds
Linked pathways: D-myo-inositol (1,4,5)-trisphosphate -> D-myo-inositol (1,3,4)-trisphosphate biosynthesis; myo-inositol -> myo-inositol biosynthesis
Expected taxonomic range: Eukaryota
